MNXR154066: 5-methyl-trans-hex-2-enoyl-ACP NAD oxidoreductase A-specific

Reaction: 5-methyl-hexanoyl-ACP + NADP(+) = 5-methyl-trans-hex-2-enoyl-ACP + NADPH
Not balanced or not checked.

The same reaction in each source database:
- BiGG 5MTH2EO (5-methyl-trans-hex-2-enoyl-ACP NAD oxidoreductase A-specific): Nicotinamide adenine dinucleotide phosphate + 5-methyl-hexanoyl-ACP = H+ + Nicotinamide adenine dinucleotide phosphate - reduced + 5-methyl-trans-hex-2-enoyl-ACP
